GALM (Homo sapiens): relations recorded in KEGG
These relations were computed from reaction records, so a cited paper may support only one of the underlying steps.

GALM catalyses a step that follows the step catalysed by AGL; AKR1B1; GANC; GBA3; GLB1 [PMID 12753898]; LCT [PMID 6786877, 12753898]; MGAM; SI [PMID 807575, 12753898].
GALM catalyses a step that precedes the step catalysed by AGL; AKR1B1; GANC; MGAM; SI.